plerixafor
Homo sapiens, Comparative Toxicogenomics Database, MeSH C088327

Plerixafor results in decreased expression of mRNA:
- CXCL12 (PMID 24157575)

Plerixafor results in decreased activity of protein:
- CXCR4 (PMID 17121897)

Plerixafor results in decreased expression of protein:
- CXCR4 (PMID 28844962)

Interactions in context:
- plerixafor inhibits the reaction [CXCL12 protein results in increased phosphorylation of AKT1 protein] (PMID 18660423)
- plerixafor inhibits the reaction [bisphenol A results in decreased expression of CDH1 protein] (PMID 28844962)
- plerixafor inhibits the reaction [Estradiol results in decreased expression of CDH1 protein] (PMID 28844962)
- plerixafor inhibits the reaction [Triclosan results in decreased expression of CDH1 protein] (PMID 28844962)
- plerixafor inhibits the reaction [CXCL12 protein affects the localization of CXCR4 protein] (PMID 12220670)
- plerixafor inhibits the reaction [CXCL12 protein results in increased phosphorylation of NOS3 protein] (PMID 18660423)
- plerixafor binds to and results in decreased activity of CXCR4 protein (PMID 12220670)
- plerixafor inhibits the reaction [bisphenol A results in increased expression of CXCR4 protein] (PMID 28844962)
- plerixafor inhibits the reaction [Estradiol results in increased expression of CXCR4 protein] (PMID 28844962)
- plerixafor inhibits the reaction [Triclosan results in increased expression of CXCR4 protein] (PMID 28844962)
- plerixafor inhibits the reaction [bisphenol A results in increased expression of SNAI2 protein] (PMID 28844962)
- plerixafor inhibits the reaction [Estradiol results in increased expression of SNAI2 protein] (PMID 28844962)
- plerixafor inhibits the reaction [Triclosan results in increased expression of SNAI2 protein] (PMID 28844962)
- plerixafor inhibits the reaction [cobaltous chloride results in increased secretion of VEGFA protein] (PMID 25815440)

Effects on cell and tissue processes:
- plerixafor results in increased cell death, in Brain, Neoplastic Stem Cells, Cells, Cultured (PMID 24157575)
- plerixafor inhibits the reaction [bisphenol A results in increased positive regulation of cell migration], in MCF-7 Cells (PMID 28844962)
- plerixafor inhibits the reaction [Estradiol results in increased positive regulation of cell migration], in MCF-7 Cells (PMID 28844962)
- plerixafor inhibits the reaction [Triclosan results in increased positive regulation of cell migration], in MCF-7 Cells (PMID 28844962)
- plerixafor inhibits the reaction [bisphenol A results in increased positive regulation of epithelial to mesenchymal transition], in MCF-7 Cells (PMID 28844962)
- plerixafor inhibits the reaction [Estradiol results in increased positive regulation of epithelial to mesenchymal transition], in MCF-7 Cells (PMID 28844962)
- plerixafor inhibits the reaction [Triclosan results in increased positive regulation of epithelial to mesenchymal transition], in MCF-7 Cells (PMID 28844962)
